MNXR110619: R06891

Reaction: NADH (MNXM10) + H(+) (MNXM1) + 4'-hydroxyacetophenone (MNXM2614) = S-1-(4-hydroxyphenyl)-ethanol (MNXM5535) + NAD(+) (MNXM8)
Mass and charge balanced.
Compounds:
- NADH (MNXM10; chebi:57945), C21H27N7O14P2, charge -2, SMILES NC(=O)C1=CN([C@@H]2O[C@H](COP(=O)([O-])OP(=O)([O-])OC[C@H]3O[C@@H](N4C=NC5=C4N=CN=C5N)[C@H](O)[C@@H]3O)[C@@H](O)[C@H]2O)C=CC1
- H(+) (MNXM1; mnx:PROTON), H, charge 1, SMILES [H+]
- 4'-hydroxyacetophenone (MNXM2614; chebi:28032), C8H8O2, charge 0, SMILES CC(=O)C1=CC=C(O)C=C1
- S-1-(4-hydroxyphenyl)-ethanol (MNXM5535; metacycM:CPD-10597), C8H10O2, charge 0, SMILES C[C@H](O)C1=CC=C(O)C=C1
- NAD(+) (MNXM8; chebi:57540), C21H26N7O14P2, charge -1, SMILES NC(=O)C1=CC=C[N+]([C@@H]2O[C@H](COP(=O)([O-])OP(=O)([O-])OC[C@H]3O[C@@H](N4C=NC5=C4N=CN=C5N)[C@H](O)[C@@H]3O)[C@@H](O)[C@H]2O)=C1
EC numbers: 1.1.1; 1.1.1.-; 1.14.13.84 (4-hydroxyacetophenone monooxygenase)

The same reaction in each source database:
- KEGG R06891: 1-(4'-Hydroxyphenyl)ethanol + NAD+ <=> 4'-Hydroxyacetophenone + NADH + H+
- MetaCyc RXN-9832: S-1-(4-hydroxyphenyl)-ethanol + NAD+ => 4-hydroxyacetophenone + NADH + H+
- SABIO-RK 8917: NAD+ + 1-(4'-Hydroxyphenyl)ethanol = NADH + H+ + 4'-Hydroxyacetophenone
- ModelSEED rxn04700 (R06891): NAD + 1-(4'-Hydroxyphenyl)ethanol = NADH + H+ + 4'-Hydroxyacetophenone
- ModelSEED rxn25871 (RXN-9832.c): NAD + S-1-(4-hydroxyphenyl)-ethanol = NADH + H+ + 4'-Hydroxyacetophenone
